Reaction: CMP + Phosphatidylinositol (homo sapiens, C18:1, C18:2) = myo-inositol + CDP diacylglycerol (homo sapiens, C18:1, C18:2)
Not balanced or not checked.

The same reaction in each source database:
- BiGG: CMP C9H12N3O8P + H+ + Phosphatidylinositol (homo sapiens, C18:1, C18:2) = Myo-Inositol + CDP diacylglycerol (homo sapiens, C18:1, C18:2)

Names: Phosphatidylinositol synthase (Homo sapiens, C18:1,C18:2)

Source identifiers: BiGG CDIPTr_18_1_18_2
MetaNetX MNXR96538
